Chorismate biosynthesis in Dehalococcoides mccartyi (strain CBDB1)

Class: Metabolic intermediate biosynthesis

Sub-pathway: chorismate from D-erythrose 4-phosphate and phosphoenolpyruvate
Step 2 of 7: 3-dehydroquinate synthase, gene aroB (cbdbA431), UniProt Q3ZZN1, EC 4.2.3.4
  7-phospho-2-dehydro-3-deoxy-D-arabino-heptonate = 3-dehydroquinate + phosphate [RHEA:21968]
  Cofactors: Co(2+), Zn(2+), NAD(+)
  Location: Cytoplasm
  Evidence for the pathway: by sequence model
Step 3 of 7: 3-dehydroquinate dehydratase, gene aroD (cbdbA430), UniProt Q3ZZN2, EC 4.2.1.10
  3-dehydroquinate = 3-dehydroshikimate + H2O [RHEA:21096]
  Evidence for the pathway: by sequence model
Step 4 of 7: Shikimate dehydrogenase (NADP(+)), gene aroE (cbdbA429), UniProt Q3ZZN3, EC 1.1.1.25
  shikimate + NADP(+) = 3-dehydroshikimate + NADPH + H(+) [RHEA:17737]
  Function: Involved in the biosynthesis of the chorismate, which leads to the biosynthesis of aromatic amino acids. Catalyzes the reversible NADPH linked reduction of 3-dehydroshikimate (DHSA) to yield shikimate (SA).
  Evidence for the pathway: by sequence model
Step 5 of 7: Shikimate kinase, gene aroK (cbdbA428), UniProt Q3ZZK9, EC 2.7.1.71
  shikimate + ATP = 3-phosphoshikimate + ADP + H(+) [RHEA:13121]
  Cofactors: Mg(2+)
  Location: Cytoplasm
  Evidence for the pathway: by sequence model
Step 6 of 7: 3-phosphoshikimate 1-carboxyvinyltransferase, gene aroA (cbdbA427), UniProt Q3ZZI5, EC 2.5.1.19
  3-phosphoshikimate + phosphoenolpyruvate => 5-O-(1-carboxyvinyl)-3-phosphoshikimate + phosphate [RHEA:21256]
  Location: Cytoplasm
  Evidence for the pathway: by sequence model
Step 7 of 7: Chorismate synthase, gene aroC (cbdbA425), UniProt Q3ZZI6, EC 4.2.3.5
  5-O-(1-carboxyvinyl)-3-phosphoshikimate = chorismate + phosphate [RHEA:21020]
  Cofactors: FMNH2
  Evidence for the pathway: by sequence model
